Regulon: PyrR regulon
Organism: Mycobacterium vanbaalenii PYR-1
Source: RegPrecise 3
Regulator type: RNA regulatory element
Size: 7 genes in 1 operons
Method: comparative genomics reconstruction; positions are relative to the first gene's start codon
Biological process: Pyrimidine metabolism
Effector: PyrR
Regulator family: RF00515
Regulog: PyrR - Mycobacteriaceae

Regulated operons:
- pyrR-pyrB-pyrC-Mvan_2662-carA-carB-pyrF. Element: CATCCTTTAACGATC... at -51 (score 28.6). Genes: pyrR (Mvan_2659): Uracil phosphoribosyltransferase (EC 2.4.2.9) / Pyrimidine operon regulatory protein PyrR; pyrB (Mvan_2660): Aspartate carbamoyltransferase (EC 2.1.3.2); pyrC (Mvan_2661): Dihydroorotase (EC 3.5.2.3); Mvan_2662: Integral membrane protein; carA (Mvan_2663): Carbamoyl-phosphate synthase small chain (EC 6.3.5.5); carB (Mvan_2664): Carbamoyl-phosphate synthase large chain (EC 6.3.5.5); pyrF (Mvan_2665): Orotidine 5'-phosphate decarboxylase (EC 4.1.1.23).
